Pathway figure: Genes involved in circadian rhythm pathway constructed in the IPA program colored according their correlation with circulating levels of tumor necrosis factor alpha (TNFA)
Paper: The effects of graded levels of calorie restriction: VI. Impact of short-term graded calorie restriction on transcriptomic responses of the hypothalamic hunger and circadian signaling pathways. Davina Derous, et al. Aging (Albany NY). 2016 Apr;8(4):642-661. PMC4925820, F6
Candidate Homo sapiens genes, from OCR of the figure and alias matching: ATF4, HTT, JUN, TIPIN, MTUS2, THRB, EPAS1, LEP, PPARG, RORA, CLOCK, IGF1, RORC, NFATC3, RETN, PER2, ACACA, ATF3, DDIT3, MTSS1, LBR, STRC, TEF, BATF, THRAP3, NPY2R, TRAP1, PRL, NCOA1, RXRA, BTG1, PPARA, CEBPG, CRYZL1, THRA, FASN, CEBPE

Caption: Genes involved in circadian rhythm pathway constructed in the IPA program colored according their correlation with circulating levels of tumor necrosis factor alpha (TNF-α). Red indicates a positive correlation coefficient while green indicates a negative correlation coefficient. Intensity of the color is related to the strength of the correlation.
